A KEGG ortholog group

Pathways
  Homologous recombination (map03440)
  Toll and Imd signaling pathway (map04624)
  Shigellosis (map05131)

Functional classification
  KEGG Orthology (KO) > Brite Hierarchies > Protein families: genetic information processing > DNA repair and recombination proteins
  DNA repair and recombination proteins > Eukaryotic type > TLS (translesion DNA synthesis) factors > Rad6 epistasis group

The ortholog described above: ubiquitin-conjugating enzyme E2 variant
KEGG ortholog K10704
Symbol: UBE2V

Genes in model organisms
  Homo sapiens (human): UBE2V1P16, UBE2V1, UBE2V2
  Mus musculus (house mouse): Ube2v1, Ube2v2
  Drosophila melanogaster (fruit fly): Uev1A
  Caenorhabditis elegans (nematode): uev-1
  Saccharomyces cerevisiae (budding yeast): MMS2
  Arabidopsis thaliana (thale cress): MMZ1, MMZ2, MMZ3, UEV1D-4
  Rattus norvegicus (rat): Ube2v1l2, 134481246, Ube2v2, Ube2v1, Ube2v1l1, Ube2v1-ps20, Ube2v1-ps22
  Danio rerio (zebrafish): ube2v2, ube2v1
  Schizosaccharomyces pombe (fission yeast): mms2
  Oryza sativa japonica (Japanese rice): 4333892, 4337456, 4346652, 4352739

References
  Bothos J et al. The Chfr mitotic checkpoint protein functions with Ubc13-Mms2 to form Lys63-linked polyubiquitin chains. Oncogene 22:7101-7 (2003) doi:10.1038/sj.onc.1206831
  David Y et al. The E2 ubiquitin-conjugating enzymes direct polyubiquitination to preferred lysines. J Biol Chem 285:8595-604 (2010) doi:10.1074/jbc.M109.089003
